Organism: Homo sapiens
Source: CORUM
Cell line: Sf9 cells
Purification: coimmunoprecipitation
Reference: PMID 25733868

Subunits (3):
- GNAS (GNAS complex locus): Guanine nucleotide-binding protein G(s) subunit alpha isoforms short
- GNG3 (G protein subunit gamma 3): Guanine nucleotide-binding protein G(I)/G(S)/G(O) subunit gamma-3
- GNB1 (G protein subunit beta 1): Guanine nucleotide-binding protein G(I)/G(S)/G(T) subunit beta-1

Complex: Heterotrimeric G protein complex (GNAS-L, GNB1, GNG3)
GNAS is alternatively spliced, the variant in this complex is GNAS-L.
Synonyms: GNAS-L-GNB1-GNG3 complex; G protein alpha-beta-gamma trimer; G-protein alpha(s)-L-beta1-gamma3 complex
Functions: heterotrimeric G-protein complex; signal transduction; regulation of G protein-coupled receptor signaling pathway
